EC 1.5.1.17: alanopine dehydrogenase (BRENDA) (part 1 of 2)
Synonyms: ADH, ALADH, AlaDHAm, ALPDH, Dehydrogenase, alanopine, meso-N-(1-Carboxyethyl)-alanine dehydrogenase
MetaCyc pathways: pyruvate fermentation to opines

Protein:
- Concholepas concholepas, Anadara broughtonii, Anthopleura japonica, Anthopleura nigrescens, Azumapecten farreri nipponensis, Buccinum isaotakii, Cellana grata, Chlorostoma lischkei, Crassostrea gigas, Fusitriton oregonensis, Haliotis discus hannai, Heterololigo bleekeri, Liolophura japonica, Littorina brevicula, Meretrix lusoria, Mizuhopecten yessoensis, Mytilus edulis, Neptunea arthritica, no activity in Aplysia juliana, no activity in Aplysia kurodai, no activity in Asterina pectinifera, no activity in Aurelia aurita, no activity in Balanus cariosus, no activity in Halichondria japonica, no activity in Halocynthia roretzi, no activity in Hemigrapsus sanguineus, no activity in Hexagrammos otakii, no activity in Octopus membranaceus, no activity in Oncorhynchus keta, no activity in Pagurus samuelis, no activity in Pollicipes mitella, no activity in Pugettia quadridens, no activity in Solaster paxillatus, no activity in Stichopus japonicus, Octopus vulgaris, Perinereis nuntia, Pseudocardium sachalinense, Pseudopotamilla occelata, Reishia clavigera, Ruditapes philippinarum, Scelidotoma gigas, Todarodes pacificus, Capitella capitata, Glycera alba, Scolelepis fuliginosa, Mercenaria mercenaria, Dipolydora commensalis, Polydora ciliata, Polydora glycymerica, Pseudopolydora paucibranchiata, Arenicola marina, Busycotypus canaliculatum, Aphrodita aculeata, Littorina littorea, Bursa sp., Conomurex luhuanus, Conus arenatus, Cymatium pileare, Cypraea tigris, Cypraecassis rufa, Euprotomus aurisdianae, Gibberulus gibberulus, Laevistrombus canarium, Lambis lambis, Lambis millepeda, Lambis scorpius, Lentigo lentiginosus, Menathais tuberosa, Nassarius coronatus, Nassarius glans particeps, Nebularia eremitarum, Nerita atramentosa, Pollia undosa, Strombus labiatus, Strombus sinuatus, Tibia martinii, Xenophora crispa [Carvajal 1994, Sato 1993, Blackstock 1987, Fields 1987, Manchenko 1985, Fields 1980, Siegmund 1983, Dando 1981, Fields 1981, Plaxton 1982a, Plaxton 1983, Storey 1983, Plaxton 1982b, Baldwin 1982]
- collected at Capitol Lake, Olympia, Washington, USA, during winter and spring seasons with environmental temperature 5°C and 10°C, respectively; Potamopyrgus antipodarum [Paolucci 2020]
- collected in the straits of Messina area (central Mediterranean) between May and June of 2011, from two nearby marine and brackish-water sites, two populations; Pinna nobilis [Lagana 2014]
- from Hawaii; Montipora capitata [Murphy 2016]
- weak; Mesocentrotus nudus, no activity in Asterias amurensis [Sato 1993]
- alodh (B5D5P2); Arenicola marina [Gohlke 2013]

Natural substrates and products:
- enzyme catalyzes the terminal step of anaerobic glycolysis during muscle anoxia associated with locomotion; Conomurex luhuanus [Baldwin 1982]
- muscle enzyme is involved in anaerobic glycolysis; Busycotypus canaliculatum [Plaxton 1983]
- the enzyme from hepatopancreas is involved in alanopine oxidation; Busycotypus canaliculatum [Plaxton 1983]
- the enzyme functions as the terminal dehydrogenase of glycolysis and has a role in maintaining energy production under the stresses of environmental or functional anoxia; Mercenaria mercenaria [Fields 1987]
- the enzyme functions in cytoplasmic redox balance during anoxia stress; Littorina littorea [Plaxton 1982b]
- the enzyme probably functions in the maintenance of a redox balance during anaerobiosis in the adductor muscle and heart of the oyster; Crassostrea gigas [Fields 1980]
- 2,2'-iminodipropanoate + NAD+ + H2O <=> L-alanine + pyruvate + NADH + H+; Potamopyrgus antipodarum [Paolucci 2020]
- beta-alanine + pyruvate + NADH + H+ <=> beta-alanopine + NAD+ + H2O; Pinna nobilis [Lagana 2014]
- L-alanine + pyruvate + NADH + H+ -> 2,2'-iminodipropanoate + NAD+ + H2O (reductive condensation, the enzyme is highy specific for L-alanine); Arenicola marina [Gohlke 2013]
- L-alanine + pyruvate + NADH + H+ <=> 2,2'-iminodipropanoate + NAD+ + H2O; Montipora capitata [Murphy 2016]

Substrates and products:
- D-strombine is not oxidized; Littorina littorea [Plaxton 1982b]
- L-alanine binding region of alanopine dehydrogenase near a distinct helix-link-helix motif predicted by unbiased molecular dynamics simulations of ligand diffusion using a homology model of alanopine dehydrogenase, overview; Arenicola marina [Gohlke 2013]
- Gly + pyruvate + NADH -> Strombine + NAD+ + H2O; Crassostrea gigas, Busycotypus canaliculatum, Littorina littorea [Fields 1981, Plaxton 1982a, Plaxton 1982b]
- Gly + pyruvate + NADH -> Strombine + NAD+ + H2O (at 161.5% of the activity with L-Ala); Aphrodita aculeata [Storey 1983]
- Gly + pyruvate + NADH -> Strombine + NAD+ + H2O (at 69% of the activity with L-Ala); Mercenaria mercenaria [Fields 1987]
- Gly + pyruvate + NADH -> Strombine + NAD+ + H2O (at 9% of the activity with L-Ala); Mytilus edulis [Dando 1981]
- Gly + pyruvate + NADH -> Strombine + NAD+ + H2O (no activity); Concholepas concholepas [Carvajal 1994]
- Gly + pyruvate + NADH -> Strombine + NAD+ + H2O (r); Aphrodita aculeata [Storey 1983]
- glycine + pyruvate + NADH + H+ -> ? + NAD+ + H2O (reductive condensation, low activity); Arenicola marina [Gohlke 2013]
- L-2-aminobutyrate + pyruvate + NADH + H+ <=> ?; Crassostrea gigas [Fields 1981]
- L-2-Aminobutyrate + pyruvate + NADH -> ?; Crassostrea gigas, Littorina littorea [Fields 1981, Plaxton 1982b]
- L-2-Aminobutyrate + pyruvate + NADH -> ? (at 60% of the activity with L-Ala); Aphrodita aculeata [Storey 1983]
- L-2-Aminobutyrate + pyruvate + NADH -> ? (at 94% of the activity with L-Ala); Mercenaria mercenaria [Fields 1987]
- L-Ala + 2-oxobutanoate + NADH -> ?; Littorina littorea [Plaxton 1982b]
- L-Ala + 2-oxobutanoate + NADH -> ? (at 14% of the activity with pyruvate); Mytilus edulis [Dando 1981]
- L-Ala + 2-oxobutanoate + NADH -> ? (at 21% of the activity with pyruvate); Aphrodita aculeata [Storey 1983]
- L-Ala + 2-oxobutanoate + NADH -> ? (at 22% the activity with pyruvate); Mercenaria mercenaria [Fields 1987]
- L-Ala + 2-oxobutanoate + NADH -> ? (at 68% of the activity with pyruvate); Crassostrea gigas [Fields 1981]
- L-Ala + 2-oxopentanoate + NADH -> ? (at 25.6% of the activity with pyruvate); Aphrodita aculeata [Storey 1983]
- L-Ala + 2-oxopentanoate + NADH -> ? (at 58% of the activity with pyruvate); Crassostrea gigas [Fields 1981]
- L-Ala + glyoxylate + NADH -> ?; Littorina littorea [Plaxton 1982b]
- L-Ala + glyoxylate + NADH -> ? (at 10.5% of the activity with pyruvate); Crassostrea gigas [Fields 1981]
- L-Ala + glyoxylate + NADH -> ? (at 44% the activity with pyruvate); Mercenaria mercenaria [Fields 1987]
- L-Ala + hydroxypyruvate + NADH -> ? (at 12.8% of the activity with pyruvate); Aphrodita aculeata [Storey 1983]
- L-Ala + hydroxypyruvate + NADH -> ? (at 3.3% of the activity with pyruvate); Crassostrea gigas [Fields 1981]
- L-Ala + oxaloacetate + NADH -> ?; Littorina littorea [Plaxton 1982b]
- L-Ala + oxaloacetate + NADH -> ? (as effective as pyruvate); Mytilus edulis [Dando 1981]
- L-Ala + oxaloacetate + NADH -> ? (at 106.6% of the activity with pyruvate); Aphrodita aculeata [Storey 1983]
- L-Ala + pyruvate + NADH -> 2,2'-Iminodipropanoate + NAD+ + H2O; Glycera alba, Capitella capitata, Scolelepis fuliginosa, Mercenaria mercenaria, Polydora ciliata, Dipolydora commensalis, Polydora glycymerica, Pseudopolydora paucibranchiata, Mytilus edulis, Crassostrea angulata, Arenicola marina, Nucula nitida, Crassostrea gigas, Busycotypus canaliculatum, Littorina littorea, Gibberulus gibberulus, Euprotomus aurisdianae [Blackstock 1987, Fields 1987, Manchenko 1985, Siegmund 1983, Fields 1981, Plaxton 1982a, Plaxton 1983, Plaxton 1982b, Baldwin 1982]
- L-Ala + pyruvate + NADH -> 2,2'-Iminodipropanoate + NAD+ + H2O (r); Crassostrea gigas, Mytilus edulis, Aphrodita aculeata, Conomurex luhuanus [Fields 1980, Dando 1981, Storey 1983, Baldwin 1982]
- L-Cys + pyruvate + NADH -> ?; Concholepas concholepas [Carvajal 1994]
- L-Cys + pyruvate + NADH -> ? (at 110% of the activity with L-Ala); Mytilus edulis [Dando 1981]
- L-Cys + pyruvate + NADH -> ? (at 130.8% of the activity with L-Ala); Aphrodita aculeata [Storey 1983]
- L-Cys + pyruvate + NADH -> ? (at 90% of the activity with L-Ala); Mercenaria mercenaria [Fields 1987]
- L-Ser + pyruvate + NADH -> ?; Concholepas concholepas, Crassostrea gigas, Littorina littorea [Carvajal 1994, Fields 1981, Plaxton 1982b]
- L-Ser + pyruvate + NADH -> ? (at 150.8% of the activity with L-Ala); Aphrodita aculeata [Storey 1983]
- L-Ser + pyruvate + NADH -> ? (at 67% of the activity with L-Ala); Mytilus edulis [Dando 1981]
- L-Ser + pyruvate + NADH -> ? (at 90% of the activity with L-Ala); Mercenaria mercenaria [Fields 1987]
- L-Thr + pyruvate + NADH -> ? (as effective as L-Ala); Aphrodita aculeata [Storey 1983]
- L-Thr + pyruvate + NADH -> ? (at 62% of the activity with L-Ala); Mercenaria mercenaria [Fields 1987]
- L-Val + pyruvate + NADH -> ? (at 65% of the activity with L-Ala); Mercenaria mercenaria [Fields 1987]
- L-Val + pyruvate + NADH -> ? (at 71.5% of the activity with L-Ala); Aphrodita aculeata [Storey 1983]
- meso-alanopine + NAD+ + H2O <=> ?; Aphrodita aculeata, Littorina littorea [Storey 1983, Plaxton 1982b]

Cofactors:
- cofactor binding region determination predicted by unbiased molecular dynamics simulations of ligand diffusion; Arenicola marina [Gohlke 2013]
- NAD+; Glycera alba, Capitella capitata, Scolelepis fuliginosa, Mercenaria mercenaria, Polydora ciliata, Dipolydora commensalis, Polydora glycymerica, Pseudopolydora paucibranchiata, Crassostrea gigas, Mytilus edulis, Crassostrea angulata, Arenicola marina, Nucula nitida, Busycotypus canaliculatum, Aphrodita aculeata, Conomurex luhuanus, Gibberulus gibberulus, Euprotomus aurisdianae, Laevistrombus canarium, Strombus labiatus, Lentigo lentiginosus, Strombus sinuatus, Lambis lambis, Lambis millepeda, Lambis scorpius, Tibia martinii, Cymatium pileare, Cypraea tigris, Menathais tuberosa, Conus arenatus, Bursa sp., Cypraecassis rufa, Nassarius coronatus, Nassarius glans particeps, Pollia undosa, Nerita atramentosa, Xenophora crispa, Nebularia eremitarum, Pinna nobilis, Montipora capitata, Potamopyrgus antipodarum [Blackstock 1987, Fields 1987, Manchenko 1985, Fields 1980, Siegmund 1983, Fields 1981, Plaxton 1982a, Plaxton 1983, Storey 1983, Baldwin 1982, Lagana 2014, Gohlke 2013, Murphy 2016, Paolucci 2020]
- NAD+ (no activity with NADP+); Mytilus edulis, Littorina littorea [Dando 1981, Plaxton 1982b]
- NADH; Glycera alba, Capitella capitata, Scolelepis fuliginosa, Mercenaria mercenaria, Polydora ciliata, Dipolydora commensalis, Polydora glycymerica, Pseudopolydora paucibranchiata, Crassostrea gigas, Mytilus edulis, Crassostrea angulata, Arenicola marina, Nucula nitida, Busycotypus canaliculatum, Aphrodita aculeata, Conomurex luhuanus, Gibberulus gibberulus, Euprotomus aurisdianae, Laevistrombus canarium, Strombus labiatus, Lentigo lentiginosus, Strombus sinuatus, Lambis lambis, Lambis millepeda, Lambis scorpius, Tibia martinii, Cymatium pileare, Cypraea tigris, Menathais tuberosa, Conus arenatus, Bursa sp., Cypraecassis rufa, Nassarius coronatus, Nassarius glans particeps, Pollia undosa, Nerita atramentosa, Xenophora crispa, Nebularia eremitarum, Pinna nobilis, Montipora capitata, Potamopyrgus antipodarum [Blackstock 1987, Fields 1987, Manchenko 1985, Fields 1980, Siegmund 1983, Fields 1981, Plaxton 1982a, Plaxton 1983, Storey 1983, Baldwin 1982, Lagana 2014, Gohlke 2013, Murphy 2016, Paolucci 2020]
- NADH (no activity with NADPH); Mytilus edulis, Littorina littorea [Dando 1981, Plaxton 1982b]

Activators (+):
- increased activity of alanopine dehydrogenase, ADH, and strombine dehydrogenase, SDH, enzymes in Montipora capitata exposed to prolonged durations of hypoxic conditions; Montipora capitata [Murphy 2016]

Inhibitors (-):
- the enzyme activity in adductor muscle decreases following the marine-brackish gradient; Pinna nobilis [Lagana 2014]
- (NH4)2SO4 (200 mM, 16% inhibition); Littorina littorea [Plaxton 1982b]
- 2-oxoglutarate; Littorina littorea [Plaxton 1982b]
- 2-oxoglutarate (uncompetitive with respect to Ala and pyruvate); Crassostrea gigas [Fields 1981]
- 3-phosphoglycerate; Littorina littorea [Plaxton 1982b]
- acetate; Aphrodita aculeata [Storey 1983]
- ADP (competitive with respect to NADH); Crassostrea gigas, Littorina littorea [Fields 1981, Plaxton 1982b]
- AMP (competitive with respect to NADH); Crassostrea gigas [Fields 1981]
- ATP; Aphrodita aculeata [Storey 1983]
- ATP (competitive with respect to NADH); Crassostrea gigas, Littorina littorea [Fields 1981, Plaxton 1982b]
- citrate; Littorina littorea [Plaxton 1982b]
- D-lactate (strong); Aphrodita aculeata [Storey 1983]
- D-lactate (weak); Mercenaria mercenaria [Fields 1987]
- D-strombine; Littorina littorea [Plaxton 1982b]
- dihydroxyacetone phosphate; Littorina littorea [Plaxton 1982b]
- fructose 1,6-bisphosphate; Littorina littorea [Plaxton 1982b]
- KCl (200 mM, 33% inhibition); Littorina littorea [Plaxton 1982b]
- L-Ala (no substrate inhibition); Conomurex luhuanus [Baldwin 1982]
- L-Ala (product inhibition); Busycotypus canaliculatum [Plaxton 1983]
- L-Ala (substrate inhibition); Littorina littorea [Plaxton 1982b]
- L-alanine (uncompetitive substrate inhibition); Arenicola marina [Gohlke 2013]
- L-Arg; Littorina littorea [Plaxton 1982b]
- L-Glu; Littorina littorea [Plaxton 1982b]
- L-Ile; Littorina littorea [Plaxton 1982b]
- L-lactate; Littorina littorea [Plaxton 1982b]
- L-lactate (strong); Aphrodita aculeata [Storey 1983]
- L-lactate (weak); Mercenaria mercenaria [Fields 1987]
- L-Leu; Littorina littorea [Plaxton 1982b]
- L-Lys; Littorina littorea [Plaxton 1982b]
- meso-Alanopine (no substrate inhibition); Conomurex luhuanus [Baldwin 1982]
- meso-Alanopine (product inhibition); Busycotypus canaliculatum, Littorina littorea [Plaxton 1983, Plaxton 1982b]
- meso-Alanopine (strong); Aphrodita aculeata [Storey 1983]
- meso-Alanopine (weak); Mercenaria mercenaria [Fields 1987]
- Mg2+; Littorina littorea [Plaxton 1982b]
- NaCl (200 mM, 38% inhibition); Littorina littorea [Plaxton 1982b]
- NAD+ (competitive with respect to NADH); Crassostrea gigas [Fields 1981]
- NAD+ (no substrate inhibition); Conomurex luhuanus [Baldwin 1982]
- NAD+ (product inhibition); Busycotypus canaliculatum, Aphrodita aculeata, Littorina littorea [Plaxton 1983, Storey 1983, Plaxton 1982b]
- NH4Cl (200 mM, 23% inhibition); Littorina littorea [Plaxton 1982b]
- oxamate; Crassostrea gigas, Littorina littorea [Fields 1981, Plaxton 1982b]
- pyruvate (no substrate inhibition); Conomurex luhuanus [Baldwin 1982]
- pyruvate (product inhibition); Busycotypus canaliculatum [Plaxton 1983]
- pyruvate (substrate inhibition); Aphrodita aculeata, Littorina littorea [Storey 1983, Plaxton 1982b]
- succinate; Crassostrea gigas, Littorina littorea [Fields 1981, Plaxton 1982b]
- succinate (weak); Mercenaria mercenaria [Fields 1987]

Ki:
- 58 mM for L-alanine (pH and temperature not specified in the publication); Arenicola marina [Gohlke 2013]

KM:
- Km-values for the 3 isoenzymes at pH 6.5 and at pH 7.5; Busycotypus canaliculatum [Plaxton 1983]
- Michaelis-Menten kinetics, thermodynamics and kinetics of substrate binding; Arenicola marina [Gohlke 2013]
- 0.01 mM for NADH; Crassostrea gigas [Fields 1981]
- 0.02 mM for NADH; Concholepas concholepas [Carvajal 1994]
- 0.03 mM for NAD+; Mytilus edulis [Dando 1981]
- 0.17 mM for pyruvate (at pH 6.5); Littorina littorea [Plaxton 1982b]
- 0.18 mM for NAD+ (pH-independent); Littorina littorea [Plaxton 1982b]
- 0.2 mM for pyruvate; Aphrodita aculeata [Storey 1983]
- 0.26 mM for pyruvate (at pH 7.5); Littorina littorea [Plaxton 1982b]
- 0.27 mM for pyruvate; Aphrodita aculeata [Storey 1983]
- 0.38 mM for pyruvate; Mercenaria mercenaria [Fields 1987]
- 0.45 mM for pyruvate; Crassostrea gigas [Fields 1981]
- 0.5 mM for pyruvate; Scolelepis fuliginosa [Blackstock 1987]
- 0.7 mM for pyruvate; Concholepas concholepas [Carvajal 1994]
- 0.75 mM for NAD+; Aphrodita aculeata [Storey 1983]
- 0.9 mM for oxaloacetate; Aphrodita aculeata [Storey 1983]
- 1 mM for alanopine; Mytilus edulis [Dando 1981]
- 1.3 mM for pyruvate; Glycera alba [Blackstock 1987]
- 1.68 mM for meso-Alanopine; Aphrodita aculeata [Storey 1983]
- 10 mM for L-Ala; Mytilus edulis [Dando 1981]
- 11.9 mM for glyoxylate; Mercenaria mercenaria [Fields 1987]
- 110 mM for L-Thr; Mercenaria mercenaria [Fields 1987]
- 12 mM for L-Cys; Aphrodita aculeata [Storey 1983]
- 12 mM for L-Cys (L-Ala); Concholepas concholepas [Carvajal 1994]
- 12.5 mM for L-Ala; Aphrodita aculeata [Storey 1983]
- 14.8 mM for L-alanine (pH and temperature not specified in the publication); Arenicola marina [Gohlke 2013]
- 14.9 mM for L-Ala (at pH 6.5); Littorina littorea [Plaxton 1982b]
- 15 mM for L-2-aminobutyrate; Mercenaria mercenaria [Fields 1987]
- 15.1 mM for L-Ala; Mercenaria mercenaria [Fields 1987]
- 150 mM for L-2-aminobutyrate; Crassostrea gigas [Fields 1981]
- 16 mM for 2-oxovalerate; Crassostrea gigas [Fields 1981]
- 2.3 mM for Hydroxypyruvate; Aphrodita aculeata [Storey 1983]
- 2.35 mM for 2-oxobutanoate; Aphrodita aculeata [Storey 1983]
- 2.5 mM for 2-oxobutyrate; Mercenaria mercenaria [Fields 1987]
- 2.75 mM for L-Ala; Aphrodita aculeata [Storey 1983]
- 20 mM for L-Val; Mercenaria mercenaria [Fields 1987]
- 23 mM for L-Cys; Mercenaria mercenaria [Fields 1987]
- 23.8 mM for L-Ala (at pH 7.5); Littorina littorea [Plaxton 1982b]
- 247 mM for L-Ser; Mercenaria mercenaria [Fields 1987]
- 25.5 mM for L-Thr; Aphrodita aculeata [Storey 1983]
- 28 mM for L-Ala; Mercenaria mercenaria [Fields 1987]
- 285 mM for Gly; Aphrodita aculeata [Storey 1983]
- 291 mM for Gly; Mercenaria mercenaria [Fields 1987]
- 3.45 mM for 2-oxobutanoate; Crassostrea gigas [Fields 1981]
- 3.49 mM for glyoxylate; Crassostrea gigas [Fields 1981]
- 35 mM for L-Cys; Concholepas concholepas [Carvajal 1994]
- 430 mM for Gly; Aphrodita aculeata [Storey 1983]
- 48 mM for L-Ser; Aphrodita aculeata [Storey 1983]
- 50 mM for Gly; Mytilus edulis [Dando 1981]
- 50 mM for Gly (meso-alanopine, at pH 8.5); Littorina littorea [Plaxton 1982b]
- 52 mM for L-Ser; Concholepas concholepas [Carvajal 1994]
- 6.48 mM for Hydroxypyruvate; Crassostrea gigas [Fields 1981]
- 6.5 mM for meso-Alanopine (at pH 6.5); Littorina littorea [Plaxton 1982b]
- 655.1 mM for glycine (pH and temperature not specified in the publication); Arenicola marina [Gohlke 2013]
- 680 mM for Ser; Crassostrea gigas [Fields 1981]
- 7 mM for L-Ala; Glycera alba [Blackstock 1987]
- 70.5 mM for L-Val; Aphrodita aculeata [Storey 1983]
- 9 mM for NADH (L-2-aminobutanoate); Aphrodita aculeata [Storey 1983]
- 9 mM for NADH (pH-independent); Littorina littorea [Plaxton 1982b]
- 9.1 mM for 2-oxopentanoate; Aphrodita aculeata [Storey 1983]
- 90.5 mM for L-Ala; Scolelepis fuliginosa [Blackstock 1987]
- 96 mM for Gly; Crassostrea gigas [Fields 1981]
- 98 mM for L-Ala; Crassostrea gigas [Fields 1981]

kcat:
- 1084.6 s-1 for L-alanine (pH and temperature not specified in the publication); Arenicola marina [Gohlke 2013]
- 176.4 s-1 for glycine (pH and temperature not specified in the publication); Arenicola marina [Gohlke 2013]

Specific activity:
- 240 µmol/min/mg; Littorina littorea [Plaxton 1982b]
- 691 µmol/min/mg; Crassostrea gigas [Fields 1981]
- 90 µmol/min/mg; Aphrodita aculeata [Storey 1983]

Function:
- L-alanine binding region of alanopine dehydrogenase near a distinct helix-link-helix motif predicted by unbiased molecular dynamics simulations of ligand diffusion using a homology model of alanopine dehydrogenase, overview. L-Alanine is accommodated in a pocket mainly formed by residues Y236, V276, W279, Y280, Y284, L294, N301, and Y304 of domain II, five of which are strictly conserved; Arenicola marina [Gohlke 2013]
- comparisons of opine dehydrogenases activities (octopine dehydrogenase, alanopine dehydrogenase, strombine dehydrogenase, and tauropine dehydrogenase) in the adductor muscle, overview. The ODH activity in adductor muscle increases following the marine-brackish gradient, while the one of ADH, SDH and TDH decreases following the same gradient; Pinna nobilis [Lagana 2014]
- enzyme ADH activity varies significantly with respect to hypoxia treatment type, treatment duration, and interaction between treatment duration and type. The combinatory effect of oxygen deprivation over time had no significant effect on ADH activity. Importantly, control and tank samples display no significant differences over 3 h, 6 h, 1 day, and 3 day times sets, indicating that bubbling within small chambers has no effect on target enzyme activity; Montipora capitata [Murphy 2016]
- evolution (AlaDHAm is a member of the family of opine dehydrogenases (OpDHs), which catalyze the reductive condensation of pyruvate with an L-amino acid in the presence of NADH to so-called opines during anaerobic glycolysis. Residue E141 of domain I and W279 of domain II are conserved in OpDHs and are present in AlaDHAm, stucture comparisons, overview); Arenicola marina [Gohlke 2013]
- metabolism (AlaDHAm is a member of the family of opine dehydrogenases (OpDHs), which catalyze the reductive condensation of pyruvate with an L-amino acid in the presence of NADH to so-called opines during anaerobic glycolysis); Arenicola marina [Gohlke 2013]
- metabolism (bivalves have evolved diverse and highly specialised strategies for surviving in hypoxic episodes including pathways that are efficient both in terms of ATP production, and in minimising H+ and toxic end product accumulation. Under these circumstances, glycogen is metabolized to pyruvate and the cytosolic NADH/NAD+ redox ratio is balanced by the reduction of pyruvate to lactate. Alternatively, NAD+ can be recycled more efficiently by coupling an amino acid to pyruvate, with formation of opines such as alanopine, tauropine, octopine, and strombine. Specimens utilizing the octopine rather than the alanopine pathway will increase energy flow rapidly, developing a major ability to counteract environmental variations. The high ratio between malate dehydrogenase/lactate dehydrogenase is due to the ability of Pinna nobilis to turn on anaerobic metabolism as a consequence of environmental or anthropogenic stresses. Anaerobic pathways are not all equivalent in terms of energy production based upon maximum rates for ATP output (lactate > octopine > alanopine = strombine)); Pinna nobilis [Lagana 2014]
- metabolism (the enzyme activities of opine dehydrogenases, including alanopine dehydrogenase, are increased during anaerobic metabolism in corals under prolonged oxygen deprivation, due to invasive algal overgrowth and oxygen deprivation of wide-spread distributed Montipora capitata in Kaneohe Bay, Oahu, Hawaii); Montipora capitata [Murphy 2016]
- physiological function (enzyme ADH acts as one of the primary and anaerobic metabolic responses pathways during hypoxia. Montipora capitata increasingly relies upon alanopine dehydrogenase, ADH, and strombine dehydrogenase, SDH, for anaerobic catabolism under low-oxygen conditions); Montipora capitata [Murphy 2016]
- physiological function (standard metabolic rate and enzymatic activities (malate dehydrogenase, lactate dehydrogexadnase, alanopine dehydrogenase) in snails after a 10-day acclimation period at high salinity. Opine dehydrogenase is measured for anaerobic respiration. Significantly higher mortalities are observed at higher salinities, the strongest effects occur on snails collected at the end of winter, and exposed to 30 psu and 20°C (100% mortality in 3 days). When snails are collected during the spring, 100% mortality is observed after 40 days at 30 psu and 20°C. Standard metabolic rates are significantly lower when snails are exposed to salinities of 25 and 30 psu, even after 10 days of acclimation. Analysis of effects of high salinity, osmotic and thermal shock, determination of enzyme activity and mortality rates of the New Zealand mudsnail under different conditions, overview); Potamopyrgus antipodarum [Paolucci 2020]

Localisation:
- cytoplasm; Aphrodita aculeata [Storey 1983]
- cytosol; Mytilus edulis, Busycotypus canaliculatum, Aphrodita aculeata [Dando 1981, Plaxton 1982a, Storey 1983]

Source tissue:
- enzyme tissue distribution and expression analysis; Pinna nobilis [Lagana 2014]
- adductor; Mytilus edulis, Anadara broughtonii, Azumapecten farreri nipponensis, Mizuhopecten yessoensis, Meretrix lusoria, Ruditapes philippinarum, Pseudocardium sachalinense, Crassostrea gigas, Crassostrea angulata [Sato 1993, Fields 1980, Siegmund 1983, Dando 1981, Fields 1981]
- adductor muscle (the adductor muscle also shows a conspicuous amount of strombine dehydrogenase); Pinna nobilis [Lagana 2014]
- body wall; Glycera alba [Blackstock 1987]
- body wall (muscle); Mesocentrotus nudus [Sato 1993]
- columella muscle; Scelidotoma gigas [Sato 1993]
- coral nubbin; Montipora capitata [Murphy 2016]
- elytron; Aphrodita aculeata [Storey 1983]
- foot muscle; Haliotis discus hannai, Scelidotoma gigas, Littorina brevicula, Fusitriton oregonensis, Reishia clavigera, Buccinum isaotakii, Neptunea arthritica, Anadara broughtonii, Meretrix lusoria, Ruditapes philippinarum, Pseudocardium sachalinense, Cellana grata, Chlorostoma lischkei, Busycotypus canaliculatum, Littorina littorea [Sato 1993, Plaxton 1982a, Plaxton 1983, Plaxton 1982b]
- gill; Mercenaria mercenaria, Busycotypus canaliculatum, Pinna nobilis [Fields 1987, Plaxton 1982a, Plaxton 1983, Lagana 2014]
- heart; Concholepas concholepas [Carvajal 1994]
- heart ventricle; Busycotypus canaliculatum [Plaxton 1982a]
- hepatopancreas; Busycotypus canaliculatum, Pinna nobilis [Plaxton 1982a, Plaxton 1983, Lagana 2014]
- kidney; Busycotypus canaliculatum [Plaxton 1982a]
- mantle; Mercenaria mercenaria, Busycotypus canaliculatum, Pinna nobilis [Fields 1987, Plaxton 1982a, Lagana 2014]
- mantle (muscle); Mizuhopecten yessoensis, Heterololigo bleekeri, Todarodes pacificus, Octopus vulgaris [Sato 1993]
- muscle; Mytilus edulis, Crassostrea angulata, Arenicola marina, Nucula nitida [Siegmund 1983]
- muscle (longitudinal); Aphrodita aculeata [Storey 1983]
- nerve; Aphrodita aculeata [Storey 1983]
- proboscis; Glycera alba [Blackstock 1987]
- proboscis muscle; Busycotypus canaliculatum [Plaxton 1982a]
- whole body; Anthopleura nigrescens, Perinereis nuntia, Anthopleura japonica, Pseudopotamilla occelata [Sato 1993]

Subunits:
- x * 45000, SDS-PAGE; Arenicola marina [Gohlke 2013]
- monomer (1 * 42400, SDS-PAGE); Littorina littorea [Plaxton 1982b]
- monomer (1 * 46500, SDS-PAGE); Crassostrea gigas [Fields 1981]

Molecular weight:
- 38500 Da (gel filtration); Mytilus edulis [Dando 1981]
- 42000 Da (gel filtration); Concholepas concholepas, Conomurex luhuanus [Carvajal 1994, Baldwin 1982]
- 42200 Da (gel filtration); Littorina littorea [Plaxton 1982b]
- 42400 Da (1 * 42400, SDS-PAGE); Littorina littorea [Plaxton 1982b]
- 44000 Da (gel filtration); Aphrodita aculeata [Storey 1983]
- 46500 Da (1 * 46500, SDS-PAGE); Crassostrea gigas [Fields 1981]
- 47200 Da (gel filtration); Crassostrea gigas [Fields 1981]

pH optimum:
- 6.5 (with 100 mM L-Ala, 0.1 mM NADH and 1 mM pyruvate as substrates); Littorina littorea [Plaxton 1982b]
- 6.5 (with 35 mM L-Ala and 1.4 mM pyruvate as substrate, foot muscle enzyme); Busycotypus canaliculatum [Plaxton 1983]
- 6.5-7 (with L-Ala and pyruvate as substrates); Aphrodita aculeata [Storey 1983]
- 7 (assay at); Pinna nobilis, Potamopyrgus antipodarum [Lagana 2014, Paolucci 2020]
- 7 (with Ala and pyruvate as substrates); Concholepas concholepas, Mytilus edulis [Carvajal 1994, Dando 1981]
- 7 (with L-Ala and pyruvate as substrates); Conomurex luhuanus [Baldwin 1982]
- 7.1 (with 50 mM L-Ala and 2 mM pyruvate as substrates, foot muscle enzyme); Busycotypus canaliculatum [Plaxton 1983]
- 7.2 (assay at); Montipora capitata [Murphy 2016]
- 7.5 (with 130 mM L-Ala, 0.1 mM NADH and 1.3 mM pyruvate as substrates); Littorina littorea [Plaxton 1982b]
- 8.1 (with 15 mM meso-alanopine and 1.2 mM NAD+ as substrates, enzyme from hepatopancreas); Busycotypus canaliculatum [Plaxton 1983]
- 8.5 (with 10 mM meso-alanopine as substrate); Littorina littorea [Plaxton 1982b]
- 8.5 (with 15 mM meso-alanopine and 1.2 mM NAD+ as substrates, foot muscle enzyme); Busycotypus canaliculatum [Plaxton 1983]
- 8.5 (with meso-alanopine as substrate); Conomurex luhuanus [Baldwin 1982]
- 8.6 (with 15 mM meso-alanopine and 1.2 mM NAD+ as substrates, enzyme from gill); Busycotypus canaliculatum [Plaxton 1983]
- 9 (with 40 mM meso-alanopine and 2 mM NAD+ as substrates, all three isoenzymes); Busycotypus canaliculatum [Plaxton 1983]
- 9 (with meso-alanopine as substrate); Mytilus edulis, Aphrodita aculeata [Dando 1981, Storey 1983]
- 9.2 (with 50 mM meso-alanopine as substrate); Littorina littorea [Plaxton 1982b]

References:
[Carvajal 1994] Carvajal, N.; Vega, E.; Erices, A.; Bustos, D.; Torres, C. Lactate dehydrogenase, alanopine dehydrogenase and octopine dehydrogenase from heart of Concholepas concholepas (gastropoda: muricidae) (1994), Comp. Biochem. Physiol. B, 108, 543-550.
[Sato 1993] Sato, M.; Takeuchi, M.; Kanno, N.; Nagahisa, E.; Sato, Y. Distribution of opine dehydrogenases and lactate dehydrogenase activities in marine animals (1993), Comp. Biochem. Physiol. B, 106, 955-960.
[Blackstock 1987] Blackstock, J.; Burdass, M.C. Pyruvate oxidoreductase in some sublittoral polychaetes (1987), Biochem. Soc. Trans., 15, 383-384.
[Fields 1987] Fields, J.H.A.; Storey, K.B. Tissue-specific alanopine dehydrogenase from the gill and strombine dehydrogenase from the foot muscle of the cherrystone clam Mercenaria mercenaria (1987), J. Exp. Mar. Biol. Ecol., 105, 175-185.
[Manchenko 1985] Manchenko, G.P. Nonfluorescent negative stain for alanopine dehydrogemase activity on starch gels (1985), Anal. Biochem., 145, 308-310.
[Fields 1980] Fields, J.H.A.; Eng, A.K.; Ramsden, W.D.; Hochachka, P.W.; Weinstein, B. Alanopine and strombine are novel imino acids produced by a dehydrogenase found in the adductor muscle of the oyster, Crassostrea gigas (1980), Arch. Biochem. Biophys., 201, 110-114.
[Siegmund 1983] Siegmund, B.; Grieshaber, M.K. Determination of meso-alanopine and D-strombine by high pressure liquid chromatography in extracts from marine invertebrates (1983), Hoppe-Seyler's Z. Physiol. Chem., 364, 807-812.
[Dando 1981] Dando, P.R. Strombine [N-(carboxymethyl)-D-alanine]dehydrogenase and alanopine [meso-N-(1-carboxyethyl)-alanine]dehydrogenase from the mussel Mytilus edulis L. (1981), Biochem. Soc. Trans., 9, 297-298.
[Fields 1981] Fields, J.H.A.; Hochachka, P.W. Purification and properties of alanopine dehydrogenase from the adductur muscle of the oyster, Crassostrea gigas (mollusca, bivalvia) (1981), Eur. J. Biochem., 114, 615-621.
[Plaxton 1982a] Plaxton, W.C.; Storey, K.B. Tissue specific isozymes of alanopine dehydrogenase in the channeled whelk Busycotypus canaliculatum (1982), Can. J. Zool., 60, 1568-1572.
[Plaxton 1983] Plaxton, W.C.; Storey, K.B. Purification and properties of alanopine dehydrogenase isozymes from the channeled whelk, Busycotypus canaliculatum (1983), Comp. Biochem. Physiol. B, 76, 321-326.
[Storey 1983] Storey, K.B. Tissue-specific alanopine dehydrogenase and strombine dehydrogenase from the sea mouse, Aphrodite aculeata (polychaeta) (1983), J. Exp. Zool., 225, 369-378.
[Plaxton 1982b] Plaxton, W.C.; Storey, K.B. Alanopine dehydrogenase: purification and characterization of the enzyme from Littorina littorea foot muscle (1982), J. Comp. Physiol., 149, 57-65.
[Baldwin 1982] Baldwin, J.; England, W.R. The properties and functions of alanopine dehydrogenase and octopine dehydrogenase from the pedal retractor muscle of strombidae (class gastropoda) (1982), Pac. Sci., 36, 381-394.
[Lagana 2014] Lagana, G.; Barreca, D.; Giacobbe, S.; Bellocco, E. Anaerobiosis and metabolic plasticity of Pinna nobilis biochemical and ecological features (2014), Biochem. Syst. Ecol., 56, 138-143 .
[Gohlke 2013] Gohlke, H.; Hergert, U.; Meyer, T.; Mulnaes, D.; Grieshaber, M.K.; Smits, S.H.; Schmitt, L. Binding region of alanopine dehydrogenase predicted by unbiased molecular dynamics simulations of ligand diffusion (2013), J. Chem. Inf. Model., 53, 2493-2498 .
[Murphy 2016] Murphy, J.W.; Richmond, R.H. Changes to coral health and metabolic activity under oxygen deprivation (2016), PeerJ, 4, e1956 .
[Paolucci 2020] Paolucci, E.; Thuesen, E. Effects of osmotic and thermal shock on the invasive aquatic mudsnail Potamopyrgus antipodarum mortality and physiology under stressful conditions (2020), NeoBiota, 54, 1-22 .